Equation: N(omega)-alpha-(ADP-D-ribosyl)-L-arginyl-[dinitrogen reductase] + H2O = L-arginyl-[dinitrogen reductase] + ADP-D-ribose
Participants:
- N(omega)-alpha-(ADP-D-ribosyl)-L-arginyl-[dinitrogen reductase]: GENERIC:10791; reactive part N(omega)-(ADP-alpha-D-ribosyl)-L-arginine residue (CHEBI:83960)
- H2O [water]: CHEBI:15377; formula H2O, charge 0; SMILES O
- L-arginyl-[dinitrogen reductase]: GENERIC:10789; reactive part L-arginine residue (CHEBI:29965)
- ADP-D-ribose [ADP-D-ribose(2−)]: CHEBI:57967; formula C15H21N5O14P2, charge -2; SMILES Nc1ncnc2c1ncn2[C@@H]1O[C@H](COP(=O)([O-])OP(=O)([O-])OC[C@H]2OC(O)[C@H](O)[C@@H]2O)[C@@H](O)[C@H]1O
Reaction SMILES (left to right): *N[C@@H](CCCNC(=[NH2+])N[C@H]1O[C@H](COP(=O)([O-])OP(=O)([O-])OC[C@H]2O[C@@H](N3C=NC4=C3N=CN=C4N)[C@H](O)[C@@H]2O)[C@@H](O)[C@H]1O)C(*)=O.[H]O[H]>>*N[C@@H](CCCNC(N)=[NH2+])C(*)=O.NC1=C2/N=C\N([C@@H]3O[C@H](COP(=O)([O-])OP(=O)([O-])OC[C@H]4OC(O)[C@H](O)[C@@H]4O)[C@@H](O)[C@H]3O)C2=NC=N1
Status: approved, chemically balanced.
Specific form of: N(omega)-(ADP-D-ribosyl)-L-arginyl-[protein] + H2O = ADP-D-ribose + L-arginyl-[protein] (RHEA:14885)

Enzymes curated in Swiss-Prot (1 proteins, 1 organisms):
- Rhodospirillum rubrum: draG (P14300; experimental; PMID:19706507)

Literature: PMID:19706507, PMID:2506427, PMID:19477184, PMID:3090031, PMID:16417510

Enzyme classification: EC 3.2.2.24, ADP-ribosyl-[dinitrogen reductase] hydrolase
Gene Ontology function: GO:0003875 ADP-ribosylarginine-[protein] hydrolase activity
Cross-references: MetaCyc 3.2.2.24-RXN; KEGG R03446
Rhea entry RHEA:14493.
